Paenibacillus Central Carbon Metabolism (SBML model, repository QTB-HHU/Paenibacillus) (part 2 of 2)

This model is described in the article:
Model assisted genome annotation reveals Paenibacillus polymyxa as an efficient symbiont and a potential host for fuels and chemicals production
Adhakha N, Pfau T, Ebenhh O, Yazdani SS

36. 6PFRUCTPHOS-RXN: D-fructose 6-phosphate + ATP => fructose-1,6-bisphosphate + ADP + H+ (PROTON)
   GENE_ASSOCIATION: WP_017427150.1 GENE_LIST: WP_017427150.1 Enzyme Name: 6-phosphofructokinase SUBSYSTEM: superpathway of glycolysis and Entner-Doudoroff SUBSYSTEM: glycolysis III (glucokinase) SUBSYSTEM: glycolysis I
37. 6PGLUCONOLACT-RXN: H2O (WATER) + 6-phospho D-glucono-1,5-lactone <=> 6-phospho D-gluconate + H+ (PROTON)
   GENE_ASSOCIATION: WP_017428078.1 GENE_LIST: WP_017428078.1 Enzyme Name: 6-phosphogluconolactonase 6-P-gluconolactonase SUBSYSTEM: superpathway of glycolysis and Entner-Doudoroff SUBSYSTEM: heterolactic fermentation SUBSYSTEM: pentose phosphate pathway (oxidative branch) SUBSYSTEM: xylose degradation IV SUBSYSTEM: pentose phosphate pathway
38. ACETALD-DEHYDROG-RXN: coenzyme A + NAD+ + acetaldehyde <=> NADH + acetyl-CoA + H+ (PROTON)
   Enzyme Name: alcohol dehydrogenase SUBSYSTEM: ethanol degradation I SUBSYSTEM: pyruvate fermentation to ethanol III SUBSYSTEM: heterolactic fermentation SUBSYSTEM: mixed acid fermentation SUBSYSTEM: pyruvate fermentation to ethanol I
39. ACETATEKIN-RXN: ATP + acetate (ACET) <=> acetylphosphate + ADP
   GENE_ASSOCIATION: WP_013371630.1 GENE_LIST: WP_013371630.1 Enzyme Name: acetate kinase SUBSYSTEM: pyruvate fermentation to acetate II SUBSYSTEM: pyruvate fermentation to acetate and lactate I SUBSYSTEM: mixed acid fermentation SUBSYSTEM: purine nucleotides degradation IV (anaerobic)
40. ACETOACETATE-DECARBOXYLASE-RXN: acetoacetate + H+ (PROTON) => acetone (ACETONE) + CO2 (CARBON__45__DIOXIDE)
   GENE_ASSOCIATION: WP_017426489.1 GENE_LIST: WP_017426489.1 Enzyme Name: acetoacetate decarboxylase SUBSYSTEM: pyruvate fermentation to acetone
41. ACETOACETYL-COA-TRANSFER-RXN: acetoacetate + acetyl-CoA <=> acetoacetyl-CoA + acetate (ACET)
   GENE_ASSOCIATION: WP_016821214.1 GENE_LIST: WP_016821214.1 Enzyme Name: acetate CoA-transferase subunit alpha SUBSYSTEM: pyruvate fermentation to acetone
42. ACETOLACTATE-DECARBOXYLASE-RXN: H+ (PROTON) + (S)-2-acetolactate => (R)-acetoin + CO2 (CARBON__45__DIOXIDE)
   GENE_ASSOCIATION: WP_016821069.1 GENE_LIST: WP_016821069.1 Enzyme Name: alpha-acetolactate decarboxylase SUBSYSTEM: (iR/i)-acetoin biosynthesis II
43. ACETOLACTSYN-RXN: 2 pyruvate + H+ (PROTON) <=> CO2 (CARBON__45__DIOXIDE) + (S)-2-acetolactate
   GENE_ASSOCIATION: WP_017428343.1 GENE_LIST: WP_017428343.1 Enzyme Name: acetolactate synthase large subunit; acetolactate synthase, large subunit,biosynthetic type; acetolactate synthase small subunit; acetolactate synthase SUBSYSTEM: (iR/i)-acetoin biosynthesis II SUBSYSTEM: valine biosynthesis SUBSYSTEM: superpathway of leucine, valine, and isoleucine biosynthesis
44. ACETYL-COA-ACETYLTRANSFER-RXN: 2 acetyl-CoA <=> coenzyme A + acetoacetyl-CoA
   GENE_ASSOCIATION: WP_017426490.1 GENE_LIST: WP_017426490.1 Enzyme Name: acetyl-CoA acetyltransferase SUBSYSTEM: glycerol degradation to butanol SUBSYSTEM: pyruvate fermentation to acetone
45. citrate dehydratase: citrate <=> H2O (WATER) + cis-aconitate
   Enzyme Name: aconitate hydratase SUBSYSTEM: respiration (anaerobic) SUBSYSTEM: mixed acid fermentation
46. cis-aconitate hydratase: H2O (WATER) + cis-aconitate <=> D-threo-isocitrate
   Enzyme Name: aconitate hydratase SUBSYSTEM: respiration (anaerobic) SUBSYSTEM: mixed acid fermentation
47. ADENYL-KIN-RXN: AMP + ATP <=> 2 ADP
   SUBSYSTEM: purine and pyrimidine metabolism SUBSYSTEM: adenosine nucleotides ide novo/i biosynthesis SUBSYSTEM: purine nucleotides ide novo/i biosynthesis I
48. AICAR-RECYCLING: 10-formyl-tetrahydrofolate + aminoimidazole carboxamide ribonucleotide + ATP + L-aspartate => fumarate + ADP + 2 H+ (PROTON) + H2O (WATER) + tetrahydrofolate + AMP + phosphate (Pi)
49. ethanol dehydrogenase: ethanol (ETOH) + NAD+ <=> NADH + H+ (PROTON) + acetaldehyde
   Enzyme Name: zinc-containing alcohol dehydrogenase; alcohol dehydrogenase I; alcohol dehydrogenase SUBSYSTEM: mixed acid fermentation SUBSYSTEM: heterolactic fermentation SUBSYSTEM: pyruvate fermentation to ethanol III SUBSYSTEM: ethanol degradation I SUBSYSTEM: ethanol degradation II SUBSYSTEM: pyruvate fermentation to ethanol I
50. ARG-Batch: L-aspartate + NADH + 4 ATP + L-glutamine + bicarbonate + 2 H2O (WATER) + acetyl-CoA + L-glutamate => fumarate + 3 ADP + NAD+ + diphosphate + 4 H+ (PROTON) + 2-oxoglutarate + L-arginine + coenzyme A + AMP + 3 phosphate (Pi) + acetate (ACET)
51. ASN-Batch: H2O (WATER) + L-aspartate + L-glutamine + ATP => AMP + diphosphate + L-glutamate + L-asparagine + H+ (PROTON)
52. ATP-Batch: L-aspartate + 2 ATP + IMP => phosphate (Pi) + fumarate + 3 ADP + 2 H+ (PROTON)
53. ATPase: H2O (WATER) + ATP => phosphate (Pi) + ADP + H+ (PROTON)
54. BUTANAL-DEHYDROGENASE-RXN: coenzyme A + butanal + NAD+ <=> butanoyl-CoA + NADH + H+ (PROTON)
   Enzyme Name: alcohol dehydrogenase SUBSYSTEM: glycerol degradation to butanol
55. butanoyl-CoA dehydrogenase: NADH + crotonyl-CoA + H+ (PROTON) => butanoyl-CoA + NAD+
   SUBSYSTEM: succinate fermentation to butyrate SUBSYSTEM: glutamate degradation V (via hydroxyglutarate)
56. Biomass: 0.249 A Single carbon unit of the cell wall composition. + 0.598 A Single carbon unit with the protein composition. + 0.085 A Single carbon unit of the LIPID composition + 0.068 A Single carbon unit of the NUCLEIC ACID composition => Placeholder for Carbon output measurements (CarbonOutput) + A one carbon unit of Biomass
57. Biomass_PeptidoGlycan: Placeholder for a PEPTIDOGLYCAN + 4 H+ (PROTON) => Charge balanced Peptidoglycan for the cell Wall
58. CELLOBIOSE-PHOSPHORYLASE-RXN: phosphate (Pi) + cellobiose (CELLOBIOSE) => α-D-glucose 1-phosphate + β-D-glucose (GLC)
   GENE_ASSOCIATION: WP_017425687.1 GENE_LIST: WP_017425687.1 Enzyme Name: cellobiose phosphorylase; glycosyltransferase SUBSYSTEM: cellulose degradation I (cellulosome) SUBSYSTEM: superpathway of cellulose and hemicellulose degradation (cellulolosome)
59. CITSYN-RXN: H2O (WATER) + oxaloacetate + acetyl-CoA <=> coenzyme A + H+ (PROTON) + citrate
   GENE_ASSOCIATION: WP_017425910.1 GENE_LIST: WP_017425910.1 Enzyme Name: citrate synthase SUBSYSTEM: respiration (anaerobic) SUBSYSTEM: mixed acid fermentation
60. CTP-Batch: H2O (WATER) + UTP + L-glutamine + ATP => CTP + phosphate (Pi) + L-glutamate + ADP + 2 H+ (PROTON)
61. CYS-Batch: 3-phospho-D-glycerate + 3 NADH + 2 ATP + sulfate (SULFATE) + 2 H+ (PROTON) + acetyl-CoA + L-glutamate => L-cysteine + adenosine 3',5'-bisphosphate + ADP + 3 NAD+ + diphosphate + 2-oxoglutarate + 2 H2O (WATER) + coenzyme A + phosphate (Pi) + acetate (ACET)
62. DATP-Batch: NADH + ATP + H+ (PROTON) => H2O (WATER) + dATP + NAD+
63. DCTP-Batch: NADH + CTP + H+ (PROTON) => H2O (WATER) + NAD+ + dCTP
64. DEHOG: NADH + Placeholder for an oxidized carbon structure + H+ (PROTON) <=> H2O (WATER) + Placeholder for a reduced carbon structure + NAD+
65. DGTP-Batch: GTP + NADH + H+ (PROTON) => H2O (WATER) + dGTP + NAD+
66. DLACTDEHYDROGNAD-RXN: (S)-lactate + NAD+ <=> NADH + pyruvate + H+ (PROTON)
   GENE_ASSOCIATION: WP_017426082.1 GENE_LIST: WP_017426082.1 Enzyme Name: D-3-phosphoglycerate dehydrogenase SUBSYSTEM: heterolactic fermentation SUBSYSTEM: mixed acid fermentation SUBSYSTEM: xylose degradation IV
67. DUTP-Batch: H2O (WATER) + dCTP => dUTP + ammonia (AMMONIA)
68. E-TransferChain: 2 NADH + 2 nitrate (NITRATE) + 6 phosphate (Pi) + 6 ADP + 8 H+ (PROTON) => 8 H2O (WATER) + 2 nitrite (NITRITE) + 2 NAD+ + 6 ATP
69. ENZRXN-161-RXN: n-butanol (BUTANOL) + NAD+ <=> NADH + butanal + H+ (PROTON)
70. F16ALDOLASE-RXN: fructose-1,6-bisphosphate <=> dihydroxyacetone phosphate + D-glyceraldehyde 3-phosphate
   GENE_ASSOCIATION: WP_016818574.1 GENE_LIST: WP_016818574.1 Enzyme Name: fructose-bisphosphate aldolase SUBSYSTEM: superpathway of glycolysis and Entner-Doudoroff SUBSYSTEM: glycolysis III (glucokinase) SUBSYSTEM: gluconeogenesis I SUBSYSTEM: Calvin-Benson-Bassham cycle SUBSYSTEM: glycolysis I
71. F16BDEPHOS-RXN: H2O (WATER) + fructose-1,6-bisphosphate => D-fructose 6-phosphate + phosphate (Pi)
   GENE_ASSOCIATION: WP_017428486 GENE_LIST: WP_017428486 Enzyme Name: fructose-1,6-bisphosphatase SUBSYSTEM: superpathway of glycolysis and Entner-Doudoroff SUBSYSTEM: gluconeogenesis I SUBSYSTEM: Calvin-Benson-Bassham cycle SUBSYSTEM: glycolysis I
72. FAInitiReaction: MALONYL-ACP <=> FAPart
73. FAInitiation: FAInit + acetyl-CoA + bicarbonate + ATP => coenzyme A + phosphate (Pi) + FAPart + ADP
74. FHL-RXN: formate (FORMATE) + H+ (PROTON) => CO2 (CARBON__45__DIOXIDE) + H2
75. FORMATETHFLIG-RXN: formate (FORMATE) + ATP + tetrahydrofolate => 10-formyl-tetrahydrofolate + phosphate (Pi) + ADP
   GENE_ASSOCIATION: WP_017426521.1 GENE_LIST: WP_017426521.1 Enzyme Name: formate-tetrahydrofolate ligase SUBSYSTEM: folate polyglutamylation SUBSYSTEM: formylTHF biosynthesis I SUBSYSTEM: folate transformations I SUBSYSTEM: purine nucleotides degradation IV (anaerobic)
76. fructokinase: β-D-fructofuranose + ATP <=> D-fructose 6-phosphate + ADP + H+ (PROTON)
   GENE_ASSOCIATION: WP_017426646.1 GENE_LIST: WP_017426646.1 Enzyme Name: fructokinase SUBSYSTEM: sucrose degradation I SUBSYSTEM: heterolactic fermentation
77. FRUCTOSE-6-PHOSPHATE-PHOSPHOKETOLASE-RXN: D-fructose 6-phosphate + phosphate (Pi) => H2O (WATER) + acetylphosphate + D-erythrose 4-phosphate
   GENE_ASSOCIATION: WP_017427864.1 GENE_LIST: WP_017427864.1
78. FUMHYDR-RXN: (S)-malate <=> H2O (WATER) + fumarate
   GENE_ASSOCIATION: WP_017427304.1 GENE_LIST: WP_017427304.1 Enzyme Name: fumarate hydratase SUBSYSTEM: respiration (anaerobic) SUBSYSTEM: mixed acid fermentation
79. FattyAcidElongation: 2 NADH + FAPart + 2 H+ (PROTON) => H2O (WATER) + FAInit + 2 NAD+ + CO2 (CARBON__45__DIOXIDE) + FAElongation
80. GAPOXNPHOSPHN-RXN: phosphate (Pi) + NAD+ + D-glyceraldehyde 3-phosphate <=> 1,3-bisphospho-D-glycerate + NADH + H+ (PROTON)
   GENE_ASSOCIATION: WP_017427870.1 GENE_LIST: WP_017427870.1 Enzyme Name: glyceraldehyde 3-phosphate dehydrogenase SUBSYSTEM: xylose degradation IV SUBSYSTEM: glycolysis I SUBSYSTEM: glycerol degradation to butanol SUBSYSTEM: glycolysis III (glucokinase) SUBSYSTEM: superpathway of glycolysis and Entner-Doudoroff SUBSYSTEM: heterolactic fermentation SUBSYSTEM: gluconeogenesis I
81. GLN-Batch: L-glutamate + ammonia (AMMONIA) + ATP => phosphate (Pi) + L-glutamine + ADP
82. GLT-Batch: NADH + 2-oxoglutarate + 2 H+ (PROTON) + ammonia (AMMONIA) => H2O (WATER) + L-glutamate + NAD+
83. GLU6PDEHYDROG-RXN: β-D-glucose 6-phosphate + NAD+ <=> NADH + 6-phospho D-glucono-1,5-lactone + H+ (PROTON)
   GENE_ASSOCIATION: WP_017428334.1 or WP_017428659.1 GENE_LIST: WP_017428334.1 WP_017428659.1 Enzyme Name: glucose-6-phosphate 1-dehydrogenase SUBSYSTEM: superpathway of glycolysis and Entner-Doudoroff SUBSYSTEM: heterolactic fermentation SUBSYSTEM: pentose phosphate pathway (oxidative branch) SUBSYSTEM: xylose degradation IV SUBSYSTEM: pentose phosphate pathway
84. GLUCISOM-RXN: β-D-glucose (GLC) <=> β-D-fructofuranose
85. GLUCOKIN-RXN: β-D-glucose (GLC) + ATP <=> ADP + H+ (PROTON) + β-D-glucose 6-phosphate
   Enzyme Name: glucokinase; putative sugar kinase; glk-like protein SUBSYSTEM: heterolactic fermentation SUBSYSTEM: glycolysis III (glucokinase) SUBSYSTEM: trehalose degradation I (low osmolarity) SUBSYSTEM: glycogen degradation I
86. GLUCOSE-6-PHOSPHATE-1-EPIMERASE-RXN: α-D-glucose 6-phosphate <=> β-D-glucose 6-phosphate
87. GLY-Batch: NADH + L-serine + CO2 (CARBON__45__DIOXIDE) + H+ (PROTON) + ammonia (AMMONIA) <=> H2O (WATER) + 2 glycine + NAD+
88. GLY3KIN-RXN: GLYCERATE + ATP <=> 3-phospho-D-glycerate + ADP + H+ (PROTON)
   GENE_ASSOCIATION: WP_017426043.1 GENE_LIST: WP_017426043.1
89. GLYC3PDEHYDROGBIOSYN-RXN: NADH + dihydroxyacetone phosphate + H+ (PROTON) => sn-glycerol-3-phosphate + NAD+
   GENE_ASSOCIATION: WP_017426766.1 GENE_LIST: WP_017426766.1 Enzyme Name: NAD(P)H-dependent glycerol-3-phosphate dehydrogenase SUBSYSTEM: CDP-diacylglycerol biosynthesis I
90. GLYCDEH-RXN: glycerol (GLYCEROL) + NAD+ <=> dihydroxyacetone + NADH + H+ (PROTON)
   GENE_ASSOCIATION: WP_016818681.1 GENE_LIST: WP_016818681.1 Enzyme Name: glycerol dehydrogenase SUBSYSTEM: glycerol degradation V SUBSYSTEM: glycerol degradation to butanol SUBSYSTEM: glycerol degradation II
91. GLYCERALDEHYDE-DEHYDRO-RXN: H2O (WATER) + D-glyceraldehyde + NAD+ => NADH + GLYCERATE + 2 H+ (PROTON)
92. GLYCEROL-DEHYDRATASE-RXN: glycerol (GLYCEROL) => H2O (WATER) + HYDROXYPROPANAL
93. GLYCEROL-KIN-RXN: glycerol (GLYCEROL) + ATP <=> sn-glycerol-3-phosphate + ADP + H+ (PROTON)
   GENE_ASSOCIATION: WP_026065518.1 GENE_LIST: WP_026065518.1
94. GLYCERONE-KINASE-RXN: dihydroxyacetone + ATP <=> dihydroxyacetone phosphate + ADP + H+ (PROTON)
   GENE_ASSOCIATION: WP_017426766.1 GENE_LIST: WP_017426766.1 Enzyme Name: phosphatase SUBSYSTEM: glycerol degradation to butanol SUBSYSTEM: glycerol degradation II
95. GTP-Batch: H2O (WATER) + IMP + NAD+ + 3 ATP + ammonia (AMMONIA) => NADH + 2 ADP + diphosphate + 2 H+ (PROTON) + GTP + AMP
96. HIS-Batch: 3 H2O (WATER) + L-glutamine + 5-phospho-α-D-ribose 1-diphosphate + 2 NAD+ + ATP => 2 NADH + 2 diphosphate + 2-oxoglutarate + L-histidine + 5 H+ (PROTON) + phosphate (Pi) + aminoimidazole carboxamide ribonucleotide
97. ILE-Batch: 3 NADH + oxaloacetate + pyruvate + 2 H+ (PROTON) + 2 ATP + 2 L-glutamate => L-isoleucine + 2 ADP + 3 NAD+ + 2 2-oxoglutarate + CO2 (CARBON__45__DIOXIDE) + 2 phosphate (Pi) + ammonia (AMMONIA)
98. IMP-Batch: formate (FORMATE) + 5-phospho-α-D-ribose 1-diphosphate + 2 L-glutamine + 10-formyl-tetrahydrofolate + bicarbonate + H2O (WATER) + glycine + L-aspartate + 6 ATP => fumarate + 6 ADP + diphosphate + 7 H+ (PROTON) + IMP + tetrahydrofolate + 6 phosphate (Pi) + 2 L-glutamate
99. INORGPYROPHOSPHATE-RXN: H2O (WATER) + diphosphate => 2 phosphate (Pi) + H+ (PROTON)
   GENE_ASSOCIATION: WP_017427885.1 GENE_LIST: WP_017427885.1
100. IPP-Batch: 3 NADH + pyruvate + 2 ATP + 3 H+ (PROTON) + D-glyceraldehyde 3-phosphate => ADP + 3 NAD+ + diphosphate + isopentenyl diphosphate + CO2 (CARBON__45__DIOXIDE) + 2 H2O (WATER) + AMP
101. ISOCITDEH-RXN: D-threo-isocitrate + NAD+ <=> NADH + 2-oxoglutarate + CO2 (CARBON__45__DIOXIDE)
   GENE_ASSOCIATION: WP_016819629.1 GENE_LIST: WP_016819629.1 Enzyme Name: isocitrate dehydrogenase SUBSYSTEM: respiration (anaerobic) SUBSYSTEM: mixed acid fermentation
102. L-ALPHA-ALANINE-Batch: L-glutamate + pyruvate => L-alanine + 2-oxoglutarate
103. L-ASPARTATE-Batch: L-glutamate + oxaloacetate => L-aspartate + 2-oxoglutarate
104. LEU-Batch: L-glutamate + 2 pyruvate + acetyl-CoA + H+ (PROTON) => coenzyme A + 2-oxoglutarate + 2 CO2 (CARBON__45__DIOXIDE) + L-leucine
105. LIPID-Batch: 6 NADH + 3 ATP + sn-glycerol-3-phosphate + 3 bicarbonate + 6 H+ (PROTON) + 6 acetyl-CoA + 18 FAElongation => 3 ADP + 6 NAD+ + 3 CO2 (CARBON__45__DIOXIDE) + 2 H2O (WATER) + 6 coenzyme A + 4 phosphate (Pi) + Placeholder for a LIPID
106. LYS-Batch: L-aspartate + 2 NADH + succinyl-CoA + pyruvate + 2 H+ (PROTON) + ATP + L-glutamate => succinate + ADP + 2 NAD+ + L-lysine + CO2 (CARBON__45__DIOXIDE) + 2-oxoglutarate + coenzyme A + phosphate (Pi)
107. MALATE-DEH-RXN: (S)-malate + NAD+ <=> NADH + oxaloacetate + H+ (PROTON)
   GENE_ASSOCIATION: WP_017427833.1 GENE_LIST: WP_017427833.1 Enzyme Name: malate dehydrogenase SUBSYSTEM: respiration (anaerobic) SUBSYSTEM: gluconeogenesis I SUBSYSTEM: mixed acid fermentation
108. MET-Batch: 6 NADH + 3 ATP + oxaloacetate + sulfate (SULFATE) + 5 H+ (PROTON) + 5-methyl-tetrahydrofolate + acetyl-CoA + L-glutamate => adenosine 3',5'-bisphosphate + 2 ADP + 6 NAD+ + diphosphate + 2-oxoglutarate + 3 H2O (WATER) + L-methionine + coenzyme A + tetrahydrofolate + phosphate (Pi) + acetate (ACET)
109. METHGLYSYN-RXN: dihydroxyacetone phosphate <=> phosphate (Pi) + methylglyoxal
   GENE_ASSOCIATION: WP_013371648.1 GENE_LIST: WP_013371648.1 Enzyme Name: methylglyoxal synthase
110. METHYLENE-THF-Recycling: tetrahydrofolate + L-serine => H2O (WATER) + glycine + 5,10-methylenetetrahydrofolate
111. NITRATE-REDUCTION-STEP1: nitrate (NITRATE) + 4 NADH + 5 H+ (PROTON) => 3 H2O (WATER) + ammonia (AMMONIA) + 4 NAD+
112. NucleotideComposition: 0.128903 GTP + 0.116256 dGTP + 0.103609 CTP + 0.133744 dTTP + 0.133744 dATP + H+ (PROTON) + H2O (WATER) + 0.130542 UTP + 0.136946 ATP + 0.116256 dCTP => diphosphate + Copmosition of the nucleic acids
113. PEPCARBOX-RXN: phosphate (Pi) + oxaloacetate <=> phosphoenolpyruvate + bicarbonate
   GENE_ASSOCIATION: WP_017427768.1 GENE_LIST: WP_017427768.1 SUBSYSTEM: respiration (anaerobic) SUBSYSTEM: mixed acid fermentation
114. PEPDEPHOS-RXN: phosphoenolpyruvate + ADP + H+ (PROTON) => pyruvate + ATP
   GENE_ASSOCIATION: WP_016819620.1 GENE_LIST: WP_016819620.1 Enzyme Name: pyruvate kinase SUBSYSTEM: respiration (anaerobic) SUBSYSTEM: xylose degradation IV SUBSYSTEM: glycolysis I SUBSYSTEM: glycerol degradation to butanol SUBSYSTEM: glycolysis III (glucokinase) SUBSYSTEM: mixed acid fermentation SUBSYSTEM: superpathway of glycolysis and Entner-Doudoroff SUBSYSTEM: heterolactic fermentation
115. PEPSYNTH-RXN: H2O (WATER) + pyruvate + ATP => AMP + phosphoenolpyruvate + phosphate (Pi) + 2 H+ (PROTON)
   Enzyme Name: pyruvate, water dikinase SUBSYSTEM: superpathway of glycolysis and Entner-Doudoroff SUBSYSTEM: gluconeogenesis I SUBSYSTEM: glycolysis I
116. PHE-Batch: NADH + 2 phosphoenolpyruvate + D-erythrose 4-phosphate + H+ (PROTON) + ATP + L-glutamate => ADP + NAD+ + L-phenylalanine + 2-oxoglutarate + H2O (WATER) + CO2 (CARBON__45__DIOXIDE) + 4 phosphate (Pi)
117. PHOSACETYLTRANS-RXN: phosphate (Pi) + acetyl-CoA <=> coenzyme A + acetylphosphate
   GENE_ASSOCIATION: WP_026065387.1 GENE_LIST: WP_026065387.1 Enzyme Name: orf SUBSYSTEM: pyruvate fermentation to acetate II SUBSYSTEM: heterolactic fermentation SUBSYSTEM: pyruvate fermentation to acetate and lactate I SUBSYSTEM: mixed acid fermentation SUBSYSTEM: purine nucleotides degradation IV (anaerobic)
118. PHOSGLYPHOS-RXN: 3-phospho-D-glycerate + ATP <=> 1,3-bisphospho-D-glycerate + ADP
   GENE_ASSOCIATION: WP_016822196.1 GENE_LIST: WP_016822196.1 Enzyme Name: phosphoglycerate kinase SUBSYSTEM: xylose degradation IV SUBSYSTEM: glycolysis I SUBSYSTEM: glycerol degradation to butanol SUBSYSTEM: glycolysis III (glucokinase) SUBSYSTEM: superpathway of glycolysis and Entner-Doudoroff SUBSYSTEM: heterolactic fermentation SUBSYSTEM: gluconeogenesis I SUBSYSTEM: Calvin-Benson-Bassham cycle
119. PHOSPHOGLUCMUT-RXN: α-D-glucose 1-phosphate <=> α-D-glucose 6-phosphate
   GENE_ASSOCIATION: WP_017427130.1 GENE_LIST: WP_017427130.1 SUBSYSTEM: glycogen degradation I SUBSYSTEM: glycogen degradation II
120. PHOSPHOKETOLASE-RXN: D-xylulose 5-phosphate + phosphate (Pi) => H2O (WATER) + acetylphosphate + D-glyceraldehyde 3-phosphate
   GENE_ASSOCIATION: WP_017427864.1 GENE_LIST: WP_017427864.1 Enzyme Name: putative phosphoketolase SUBSYSTEM: heterolactic fermentation
121. PRO-Batch: 2 NADH + L-glutamate + ATP + 2 H+ (PROTON) => H2O (WATER) + L-proline + phosphate (Pi) + 2 NAD+ + ADP
122. PRPP-Batch: RIBOSE-5P + 2 ATP => 5-phospho-α-D-ribose 1-diphosphate + 2 ADP + H+ (PROTON)
123. PYRUFLAVREDUCT-RXN: coenzyme A + pyruvate + NAD+ <=> NADH + acetyl-CoA + CO2 (CARBON__45__DIOXIDE)
   GENE_ASSOCIATION: WP_017428345.1 GENE_LIST: WP_017428345.1 Enzyme Name: pyruvate ferredoxin oxidoreductase subunit alpha; pyruvate ferredoxin oxidoreductase subunit gamma SUBSYSTEM: reductive monocarboxylic acid cycle SUBSYSTEM: glycerol degradation to butanol SUBSYSTEM: pyruvate fermentation to acetate III SUBSYSTEM: pyruvate fermentation to ethanol III SUBSYSTEM: pyruvate fermentation to acetone SUBSYSTEM: purine nucleotides degradation IV (anaerobic)
124. PYRUVFORMLY-RXN: formate (FORMATE) + acetyl-CoA <=> coenzyme A + pyruvate
   GENE_ASSOCIATION: WP_017428579.1 GENE_LIST: WP_017428579.1 Enzyme Name: formate acetyltransferase SUBSYSTEM: reductive monocarboxylic acid cycle SUBSYSTEM: respiration (anaerobic) SUBSYSTEM: mixed acid fermentation SUBSYSTEM: pyruvate fermentation to ethanol I
125. Peptidoglycan-Batch: NADH + 3 ATP + L-glutamine + D-fructose 6-phosphate + phosphoenolpyruvate + 11 isopentenyl diphosphate + H2O (WATER) + acetyl-CoA + L-alanine => 2 ADP + NAD+ + 11 diphosphate + 2 H+ (PROTON) + Placeholder for a PEPTIDOGLYCAN + coenzyme A + AMP + 4 phosphate (Pi)
126. Protein_Production: 0.00774945 L-cysteine + 0.0509455 L-aspartate + 0.0230573 L-histidine + 0.064055 L-serine + 0.0424442 L-glutamine + 0.0534385 L-lysine + 0.0403098 L-phenylalanine + 0.0398768 L-proline + 0.0557634 L-threonine + 0.0154245 H+ (PROTON) + 0.0714056 L-valine + 0.0727206 glycine + 0.0669493 L-isoleucine + 0.100598 L-leucine + 0.0495523 L-arginine + 0.0123174 L-tryptophan + 0.0790769 L-alanine + 0.0674698 L-glutamate + 0.0388552 L-asparagine + 0.0350806 L-tyrosine + 0.0283348 L-methionine => Placeholder for a PROTEIN
127. RIB5PISOM-RXN: RIBOSE-5P <=> D-ribulose 5-phosphate
   Enzyme Name: ribose 5-phosphate isomerase SUBSYSTEM: pentose phosphate pathway (non-oxidative branch) SUBSYSTEM: Calvin-Benson-Bassham cycle SUBSYSTEM: xylose degradation IV SUBSYSTEM: pentose phosphate pathway
128. RIBULP3EPIM-RXN: D-ribulose 5-phosphate <=> D-xylulose 5-phosphate
   GENE_ASSOCIATION: WP_016822345.1 GENE_LIST: WP_016822345.1 Enzyme Name: ribulose-phosphate 3-epimerase SUBSYSTEM: xylose degradation IV SUBSYSTEM: pentose phosphate pathway SUBSYSTEM: pentose phosphate pathway (non-oxidative branch) SUBSYSTEM: pentose phosphate pathway (partial) SUBSYSTEM: heterolactic fermentation SUBSYSTEM: Calvin-Benson-Bassham cycle
129. RR-BUTANEDIOL-DEHYDROGENASE-RXN: NAD+ + BUTANEDIOL <=> (R)-acetoin + NADH + H+ (PROTON)
130. RXN-11032: NADH + diacetyl + H+ (PROTON) => CPD-255 + NAD+
131. RXN-11708: dihydroxyacetone + NADH + H+ (PROTON) => glycerol (GLYCEROL) + NAD+
132. RXN-12566: (S)-3-hydroxybutanoyl-CoA => H2O (WATER) + crotonyl-CoA
133. RXN-3341: 6-phospho D-gluconate + NAD+ => D-ribulose 5-phosphate + NADH + CO2 (CARBON__45__DIOXIDE)
   GENE_ASSOCIATION: WP_017427812.1 GENE_LIST: WP_017427812.1
134. RXN-3443: H2O (WATER) + NAD+ + D-glyceraldehyde 3-phosphate => 3-phospho-D-glycerate + NADH + 2 H+ (PROTON)
135. RXN-6081: NAD+ + (S)-2-acetolactate => NADH + diacetyl + CO2 (CARBON__45__DIOXIDE)
136. RXN-6161: pyruvate + H+ (PROTON) => CO2 (CARBON__45__DIOXIDE) + acetaldehyde
137. RXN-6182: α-D-glucose 6-phosphate <=> D-fructose 6-phosphate
   Enzyme Name: glucose-6-phosphate isomerase
138. RXN-8631: fructose-1-phosphate <=> D-glyceraldehyde + dihydroxyacetone phosphate
   Enzyme Name: fructose-bisphosphate aldolase
139. RXN-8632: PROPANE-1-2-DIOL (PROPANE__45__1__45__2__45__DIOL) + NAD+ <=> ACETOL + NADH + H+ (PROTON)
140. RXN0-4281: NADH + methylglyoxal + H+ (PROTON) <=> ACETOL + NAD+
141. RXN0-5224: bicarbonate + H+ (PROTON) <=> H2O (WATER) + CO2 (CARBON__45__DIOXIDE)
   GENE_ASSOCIATION: WP_017425666.1 GENE_LIST: WP_017425666.1 Enzyme Name: carbonic anhydrase
142. SER-Batch: H2O (WATER) + 3-phospho-D-glycerate + L-glutamate + NAD+ => NADH + phosphate (Pi) + 2-oxoglutarate + H+ (PROTON) + L-serine
143. SUCC-FUM-OXRED-RXN: succinate + NAD+ <=> NADH + fumarate + H+ (PROTON)
   GENE_ASSOCIATION: WP_016820038.1 GENE_LIST: WP_016820038.1
144. SUCCCOASYN-RXN: coenzyme A + succinate + ATP <=> phosphate (Pi) + succinyl-CoA + ADP
   GENE_ASSOCIATION: WP_013370665.1 GENE_LIST: WP_013370665.1 Enzyme Name: succinyl-CoA synthase subunit beta; succinyl-CoA synthase subunit alpha
145. Single_Carbon_Cell_Wall: 0.0135135 Charge balanced Peptidoglycan for the cell Wall => A Single carbon unit of the cell wall composition.
146. Single_Carbon_LIPID_Unit: 0.0196078 Placeholder for a LIPID => A Single carbon unit of the LIPID composition
147. Single_Carbon_NUCLEOTIDE_Unit: 0.103631 Copmosition of the nucleic acids => A Single carbon unit of the NUCLEIC ACID composition
148. Single_Carbon_PROTEIN_Unit: 0.199857 Placeholder for a PROTEIN => A Single carbon unit with the protein composition.
149. THR-Batch: 2 NADH + oxaloacetate + H+ (PROTON) + H2O (WATER) + 2 ATP + L-glutamate => 2 phosphate (Pi) + 2-oxoglutarate + 2 NAD+ + 2 ADP + L-threonine
150. TRANSALDOL-RXN: D-sedoheptulose 7-phosphate + D-glyceraldehyde 3-phosphate <=> D-fructose 6-phosphate + D-erythrose 4-phosphate
   GENE_ASSOCIATION: WP_013370592.1 GENE_LIST: WP_013370592.1 Enzyme Name: transaldolase SUBSYSTEM: pentose phosphate pathway (non-oxidative branch) SUBSYSTEM: xylose degradation IV SUBSYSTEM: pentose phosphate pathway
151. TRIOSEPISOMERIZATION-RXN: D-glyceraldehyde 3-phosphate <=> dihydroxyacetone phosphate
   Enzyme Name: triosephosphate isomerase SUBSYSTEM: glycolysis I SUBSYSTEM: glycerol degradation to butanol SUBSYSTEM: glycolysis III (glucokinase) SUBSYSTEM: superpathway of glycolysis and Entner-Doudoroff SUBSYSTEM: gluconeogenesis I SUBSYSTEM: Calvin-Benson-Bassham cycle
152. TRP-Batch: NADH + L-serine + L-glutamine + 2 phosphoenolpyruvate + D-erythrose 4-phosphate + ATP + 5-phospho-α-D-ribose 1-diphosphate => ADP + NAD+ + diphosphate + pyruvate + CO2 (CARBON__45__DIOXIDE) + D-glyceraldehyde 3-phosphate + 2 H2O (WATER) + L-tryptophan + 4 phosphate (Pi) + L-glutamate
153. TTP-Batch: H2O (WATER) + 5,10-methylenetetrahydrofolate + NADH + 2 ATP + dUTP => tetrahydrofolate + diphosphate + dTTP + NAD+ + 2 ADP
154. TYR-Batch: L-glutamate + 2 phosphoenolpyruvate + D-erythrose 4-phosphate + ATP => L-tyrosine + 4 phosphate (Pi) + 2-oxoglutarate + ADP + CO2 (CARBON__45__DIOXIDE)
155. UTP-Batch: L-aspartate + L-glutamine + NAD+ + bicarbonate + 4 ATP + 5-phospho-α-D-ribose 1-diphosphate => NADH + 4 ADP + diphosphate + CO2 (CARBON__45__DIOXIDE) + UTP + 2 H+ (PROTON) + 2 phosphate (Pi) + L-glutamate
156. VAL-Batch: L-glutamate + NADH + 2 pyruvate + 2 H+ (PROTON) => H2O (WATER) + 2-oxoglutarate + NAD+ + CO2 (CARBON__45__DIOXIDE) + L-valine
157. XYLISOM-RXN: α-D-xylopyranose (XYLOSE) <=> D-XYLULOSE
158. XYLULOKIN-RXN: D-XYLULOSE + ATP <=> D-xylulose 5-phosphate + ADP + H+ (PROTON)